A KEGG ortholog group

Functional classification
* KEGG Orthology (KO) > Brite Hierarchies > Protein families: signaling and cellular processes > Bacterial motility proteins
* Bacterial motility proteins > Flagellar system > Flagellar assembly proteins > Others

This ortholog is flagellar assembly factor FliW.
KEGG ortholog K13626
Symbol: fliW

Genes in model organisms
* Bacillus subtilis subsp. subtilis 168: yviF

Cross-references
* COG: COG1699

References
* Titz B et al. Novel conserved assembly factor of the bacterial flagellum. J Bacteriol 188:7700-6 (2006) doi:10.1128/JB.00820-06
